p-Lactophenetide
KEGG compound C14262
Also called: 4'-Ethoxylactanilide; Lactylphenetidin

## Properties
* Formula: C11H15NO3
* Exact mass: 209.1052
* Mol weight: 209.2417

## Classification
* Risk category of Japanese OTC drugs > Second-class OTC drugs > Inorganic and organic chemicals > Lactylphenetidine

## Cross-references
* CAS: 539-08-2
* PubChem: 17395262
* ChEBI: 35093
* NIKKAJI: J6.379G
